Folate biosynthesis in Acinetobacter baumannii AB5075
Subsystem of Curated model of A. baumannii AB5075 (BioModels MODEL2406250009), a genome-scale metabolic model of Acinetobacter baumannii AB5075. It holds 10 reactions and 13 genes.
The model assigns no subsystems; reactions are grouped by the KEGG pathway of their KEGG reaction, so a group may be only a fragment of its pathway.

- Chorismate + L-Glutamine => 4-amino-4-deoxychorismate + L-Glutamate in the cytosol. 4-amino-4-deoxychorismate synthase (EC 2.6.1.85), encoded by ABUW_3246.
- 4-amino-4-deoxychorismate => 4-Aminobenzoate + H+ + Pyruvate in the cytosol. 4-aminobenzoate synthase (EC 4.1.3.38), encoded by ABUW_1022 or ABUW_1023.
- 4-Aminobenzoate + 6-hydroxymethyl-dihydropterin pyrophosphate => Dihydropteroate + Diphosphate in the cytosol. Dihydropteroate synthase (EC 2.5.1.15), encoded by ABUW_0900 or ABUW_4048.
- ATP + Dihydropteroate + L-Glutamate => ADP + 7,8-Dihydrofolate + H+ + Phosphate in the cytosol. Dihydrofolate synthase (EC 6.3.2.17, 6.3.2.12), encoded by ABUW_0624.
- 7,8-Dihydrofolate + H+ + NADPH <=> NADP+ + 5,6,7,8-Tetrahydrofolate in the cytosol. Dihydrofolate reductase (EC 1.5.1.3), encoded by ABUW_3421 or ABUW_4050.
- 2-Amino-4-hydroxy-6-(erythro-1,2,3-trihydroxypropyl)dihydropteridine triphosphate + H2O => Dihydroneopterin monophosphate + H+ + Diphosphate in the cytosol. Dihydroneopterin triphosphate pyrophosphatase (EC 3.6.1.67), encoded by ABUW_1356 or ABUW_0390 or ABUW_3467.
- Dihydroneopterin monophosphate + H2O => Dihydroneopterin + Phosphate in the cytosol. Dihydroneopterin monophosphate dephosphorylase (EC 3.6.1.-), encoded by ABUW_3467.
- Dihydroneopterin <=> 6-hydroxymethyl dihydropterin + Glycolaldehyde in the cytosol. Dihydroneopterin aldolase reversible (EC 4.1.2.25), encoded by ABUW_1578.
- 6-hydroxymethyl dihydropterin + ATP => 6-hydroxymethyl-dihydropterin pyrophosphate + AMP + H+ in the cytosol. 6-hydroxymethyl-dihydropterin pyrophosphokinase (EC 2.7.6.3), encoded by ABUW_3297.
- NADPH + Folate => 7,8-Dihydrofolate + NADP+ in the cytosol. Folate reductase (EC 1.5.1.3), encoded by ABUW_3421 or ABUW_4050.